Retrograde transport at the Trans-Golgi-Network

Organism: Homo sapiens
Source: Reactome R-HSA-6811440

The trans-Golgi network is the docking site for retrograde cargo from the endolysosomal system and the plasma membrane. Typical cargo includes recycling resident TGN proteins such as TGOLN2 (also known as TGN46), receptors such as the mannose-6-phosphate receptors and toxins like Shiga, cholera and ricin which use the retrograde trafficking machinery to 'hitchhike' back through the secretory system for release into the cytoplasm (reviewed in Johannes and Popoff, 2008; Pfeffer, 2011; Sandvig et al, 2013). These cargo are trafficked from the endocytic system in a clathrin- and AP1-dependent manner that is described in more detail in the "Trans-Golgi network budding pathway" (just not yet). In general, it appears that vesicles are uncoated prior to their tethering and fusion at the TGN. At the TGN, at least 2 distinct tethering pathways exist. A RAB6-dependent pathway contributes to the fusion and docking of vesicles from the early endocytic pathway. These vesicles, which carry cargo such as TGOLN2 and toxins, dock at the TGN through interactions with TGN-localized Golgin tethers and with the multisubunit tethering complexes COG and GARP (reviewed in Bonafacino and Rojas, 2006; Bonafacino and Hierro, 2011; Pfeffer, 2011). In contrast, mannose-6-phosphate receptors appear to traffic from late endosomes to the TGN through a RAB9- and PLIN3-dependent pathway. Vesicles are recruited to the TGN through interaction of RAB9 with the atypical RHO GTPase RHOBTB3, and tethered by virtue of interaction with TGN-localized Golgins and the GARP complex (Perez-Victoria et al, 2008; Perez-Victoria et al, 2009; Diaz et al, 1999; reviewed in Pfeffer, 2011; Chia and Gleeson, 2014)
Evidence (PubMed): 18367545, 21183348, 25343031, 23765164, 19109890, 21421921, 16936697, 9590177, 19620288

Part of: Intra-Golgi and retrograde Golgi-to-ER traffic

Steps, following the curated links (steps without a link are placed after those that make their inputs):

Step 1. RAB9 binds RHOBTB3, bringing late endosome-derived vesicles to the TGN
Inputs: RHOBTB3:ATP [trans-Golgi network membrane] + RAB9:GTP:PLIN3:p-RABEPK:late-endosome-to-TGN cargo:VAMP3 [transport vesicle]
Outputs: RAB9:GTP:PLIN3:p-RABEPK:late-endosome-to-TGN cargo:VAMP3:RHOBTB3:ATP [transport vesicle]
Retrograde traffic of mannose-6-phosphate receptors (M6PRs) from the late endosome depends on RAB9 (Lombardi et al, 1993; Riederer et al, 1994; Barbero et al, 2002; reviewed in Pfeffer, 2011). Cargo recognition at the late endosome is mediated by the RAB9-interacting protein PLIN3/TIP47, which concentrates retrograde cargo into VAMP3 RAB9 positive vesicles (Diaz et al, 1998; Carroll et al, 2001; Reddy et al, 2006; Ganley et al, 2008). RABEPK is another RAB9:GTP interacting protein that is required for retrograde transport of M6PR to the TGN (Diaz et al, 1997). At the trans-Golgi network, RAB9 and PILN3 interact with the atypical RHO GTPase related protein RHOBTB3. This interaction is required for the TGN-localization of RAB9 M6PR positive vesicles. Interaction of RAB9 with the C-terminal domain of RHOBTB3 relieves an inhibitory intramolecular interaction in RHOBTB3, allowing the N-terminal domain to achieve maximal ATP hydrolysis, which is thought to promote the release of PLIN3/TIP47 as a precursor to vesicle fusion at the TGN (Espinosa et al, 2009)
Where:
  RHOBTB3:ATP = complex of RHOBTB3, ATP
  RAB9:GTP:PLIN3:p-RABEPK:late-endosome-to-TGN cargo:VAMP3 = complex of late-endosome-to-TGN cargo, RAB9:GTP, VAMP3, PLIN3(2-434), pS-RABEPK
  late-endosome-to-TGN cargo = any of IGF2R, M6PR dimer
  M6PR dimer = complex of 2 M6PR
  RAB9:GTP = complex of GTP, RAB9
  RAB9 = any of RAB9A, RAB9B
  pS-RABEPK: with O-phospho-L-serine
  RAB9:GTP:PLIN3:p-RABEPK:late-endosome-to-TGN cargo:VAMP3:RHOBTB3:ATP = complex of RHOBTB3:ATP, RAB9:GTP:PLIN3:p-RABEPK:late-endosome-to-TGN cargo:VAMP3
Evidence (PubMed): 7909812, 11827983, 8440258, 18195106, 19490898, 21421921, 9590177, 11359012, 16885419, 9230071
Followed by: step 2

Step 2. ATP hydrolysis by RHOBTB3 promotes PLIN3 dissociation
Inputs: RAB9:GTP:PLIN3:p-RABEPK:late-endosome-to-TGN cargo:VAMP3:RHOBTB3:ATP [transport vesicle]
Outputs: RAB9:GTP:p-RABEPK:VAMP3:late endosome-to-TGN cargo [transport vesicle] + PLIN3(2-434) [cytosol] + RHOBTB3:ADP [trans-Golgi network membrane]
Catalysed by: RAB9:GTP:PLIN3:p-RABEPK:late-endosome-to-TGN cargo:VAMP3:RHOBTB3:ATP [transport vesicle], ATP hydrolysis activity (active unit: RHOBTB3) (EC 3.6.1.3)
ATP hydrolysis by RHOBTB is thought to promote uncoating of the late endosome-derived vesicle, releasing PLIN3/TIP47 in preparation for vesicle fusion (Espinosa et al, 2009; reviewed in Pfeffer, 2011).
Where:
  RAB9:GTP:p-RABEPK:VAMP3:late endosome-to-TGN cargo = complex of late-endosome-to-TGN cargo, RAB9:GTP, VAMP3, pS-RABEPK
  RHOBTB3:ADP = complex of ADP, RHOBTB3
Evidence (PubMed): 19490898, 21421921
Followed by: step 3

Step 3. Tethering of late endosome-derived vesicles by GARP, STX10:ST16:VTI1A and Golgins
Inputs: RAB9:GTP:p-RABEPK:VAMP3:late endosome-to-TGN cargo [transport vesicle] + VFT complex [trans-Golgi network membrane] + STX10:STX16:VTI1A [trans-Golgi network membrane] + GCC2 dimer [cytosol]
Outputs: RAB9:GTP:p-RABEPK:VAMP3:STX16:STX10:VTI1A:GARP complex:GCC2 dimer:late-endosome-to-TGN cargo [trans-Golgi network membrane]
RAB9 positive vesicles from the late endosomes are tethered at the trans-Golgi network (TGN) through interaction with the GARP complex, the TGN-specific Golgin GCC2 and a t-SNARE complex consisting of STX10, STX16 and VTI1A (Hayes et al, 2009; Derby et al, 2007; Reddy et al, 2006; Ganley et al, 2008; Perez-Victoria et al, 2009; Lombardi et al, 1993; Lieu et al, 2007; reviewed in Chia and Gleeson, 2014)
Where:
  VFT complex = complex of VPS52, VPS51, VPS54, VPS53
  STX10:STX16:VTI1A = complex of STX10, STX16, VTI1A
  GCC2 dimer = complex of 2 GCC2
  RAB9:GTP:p-RABEPK:VAMP3:STX16:STX10:VTI1A:GARP complex:GCC2 dimer:late-endosome-to-TGN cargo = complex of VAMP3, VFT complex, pS-RABEPK, late-endosome-to-TGN cargo, STX10:STX16:VTI1A, RAB9:GTP, GCC2 dimer
Evidence (PubMed): 25343031, 18946081, 17488291, 18195106, 8440258, 16885419, 19620288
Followed by: step 4

Step 4. Fusion of late-endosome derived vesicles at the TGN
Inputs: RAB9:GTP:p-RABEPK:VAMP3:STX16:STX10:VTI1A:GARP complex:GCC2 dimer:late-endosome-to-TGN cargo [trans-Golgi network membrane]
Outputs: STX10:STX16:VTI1A:VAMP3 [trans-Golgi network membrane] + VFT complex [trans-Golgi network membrane] + late-endosome-to-TGN cargo [trans-Golgi network membrane] + RAB9:GDP [cytosol] + RABEPK [cytosol] + GCC2 dimer [cytosol]
After capture at the trans-Golgi network by SNAREs and tethering factors, late endosome-derived vesicles undergo membrane fusion, delivering cargo and the cis-SNARE complex to the TGN membrane. The details of this fusion event are not fully established (reviewed in Pfeffer, 2011).
Where:
  STX10:STX16:VTI1A:VAMP3 = complex of STX10, VAMP3, STX16, VTI1A
  RAB9:GDP = complex of GDP, RAB9
Evidence (PubMed): 21421921
Followed by: step 5

Step 5. SNAPs and NSF hexamer bind cis-SNARE at the TGN
Inputs: STX10:STX16:VTI1A:VAMP3 [trans-Golgi network membrane] + NSF hexamer [cytosol] + 3 SNAPs [cytosol]
Outputs: STX10:STX16:VTI1A:VAMP3:NSF hexamer:SNAPs [trans-Golgi network membrane]
After membrane fusion, the 4-membered cis-SNARE complex is dissociated in an ATP-dependent manner by SNAP and NSF (Mayer et al, 1996; Sollner et al, 1993; reviewed in Jahn and Scheller, 2006; Sudhof and Rothman, 2009).
Where:
  NSF hexamer = complex of 6 NSF
  SNAPs = any of NAPA, NAPB, NAPG
  STX10:STX16:VTI1A:VAMP3:NSF hexamer:SNAPs = complex of STX10:STX16:VTI1A:VAMP3, NSF hexamer, 3 SNAPs
Evidence (PubMed): 16912714, 8620540, 8221884, 19164740
Followed by: step 6

Step 6. ATP hydrolysis by NSF disassembles the cis-SNARE at the TGN
Inputs: STX10:STX16:VTI1A:VAMP3:NSF hexamer:SNAPs [trans-Golgi network membrane] + ATP [cytosol]
Outputs: NSF hexamer [cytosol] + STX10 [trans-Golgi network membrane] + ADP [cytosol] + VAMP3 [trans-Golgi network membrane] + 3 SNAPs [cytosol] + STX16 [trans-Golgi network membrane] + VTI1A [trans-Golgi network membrane]
Catalysed by: STX10:STX16:VTI1A:VAMP3:NSF hexamer:SNAPs [trans-Golgi network membrane], ATP hydrolysis activity (EC 3.6.1.3)
NSF-dependent hydrolysis of ATP is required to disassociate the cis-SNARE complex, releasing the SNAREs for further rounds of membrane fusion (Mayer et al, 1996; Muller et al, 1999; Muller et al, 2002; Otto et al, 1997; Whiteheart et al, 2004; Yu et al, 1999; Zhao et al, 2012; Shah et al, 2015; reviewed in Sudhof and Rothman, 2009).
Evidence (PubMed): 8620540, 21689688, 9177194, 10559959, 15037235, 10445031, 19164740, 12070132

Step 7. RIC1:RGP1 recruits RAB6:GDP to the TGN
Inputs: RAB6:GDP [cytosol] + RIC1:RGP1 [trans-Golgi network membrane]
Outputs: RAB6:GDP:RIC1:RGP1 [trans-Golgi network membrane]
RAB proteins are required for the RINT-1/ZW10 and COG-dependent organization of the Golgi ribbon stack, and for the trafficking of proteins through the Golgi. Indeed, cargo traffic through the Golgi depends on the maintenance of the Golgi stacks (Hirose et al, 2004; Arasaki et al, 2006; Sun et al, 2007; reviewed in Liu and Storrie, 2015). RAB6 is the primary RAB protein involved in intra-Golgi trafficking; it also has roles in COPI-independent retrograde traffic from the Golgi to the ER. RAB6A is a widely expressed isoform, while RAB6B is restricted to neuronal tissue (Darchen and Goud, 2000). RAB6 is localized to the trans-Golgi network (TGN), and a GTP-locked constitutively active form induces concentration of Golgi enzymes into the ER (Ferrano et al, 2104; Jiang and Storrie, 2005; Martinex et al, 1997; Micaroni et al, 2013; Storrie et al, 2012; Sun et al, 2007; Young et al, 2005). Inactive RAB6:GDP is recruited to the TGN through interaction with the RIC1:RGP1 complex, which also acts as a guanine nucleotide exchange factor (GEF) for RAB6 (Pusapati et al, 2012; Siniossoglou et al, 2000; Siniossoglou et al, 2001).
Where:
  RAB6:GDP = complex of RAB6, GDP
  RAB6 = any of RAB6A, RAB6B
  RIC1:RGP1 = complex of RGP1, RIC1
  RAB6:GDP:RIC1:RGP1 = complex of RAB6:GDP, RIC1:RGP1
Evidence (PubMed): 23437303, 16571679, 10865125, 15483056, 11689439, 15029241, 10990452, 17451557, 15758030, 23091056, 24794632, 22335553, 9050864
Followed by: step 8

Step 8. RIC1:RGP1 stimulates nucleotide RAB6 nucleotide exchange
Inputs: GTP [cytosol] + RAB6:GDP:RIC1:RGP1 [trans-Golgi network membrane]
Outputs: GDP [cytosol] + RAB6:GTP:RIC1:RGP1 [trans-Golgi network membrane]
Catalysed by: RAB6:GDP:RIC1:RGP1 [trans-Golgi network membrane], guanyl-nucleotide exchange factor activity
The RIC1:RGP1 complex stimulates nucleotide exchange on trans-Golgi network (TGN)-localized RAB6, activating it (Pusapati et al, 2012; Siniossoglou et al 2001; Siniossoglou et al, 2000). Acitvated RAB6 nucleates a tethering complex at the TGN that is required for fusion of endosome-derived vesicles arriving at the late Golgi (Siniossoglou et al, 2001; Liewen et al, 2005; Perez-Victoria et al, 2008; Perez-Victoria et al, 2009; reviewed in Bonaficino and Hierro, 2011).
Where:
  RAB6:GTP:RIC1:RGP1 = complex of RAB6:GTP, RIC1:RGP1
  RAB6:GTP = complex of RAB6, GTP
Evidence (PubMed): 18367545, 23091056, 21183348, 11689439, 15878329, 10990452, 19620288
Followed by: step 9

Step 9. RAB6:GTP binds the GARP and COG complexes, t-SNAREs and endosome-derived vesicles
Inputs: AcG-ARFRP1:GTP:SYS1:MyrG-ARL1:GTP:TGN Golgin dimers [trans-Golgi network membrane] + VFT complex [trans-Golgi network membrane] + VAMP4:early endosome-to-TGN cargo [transport vesicle] + COG complex [trans-Golgi network membrane] + TGN t-SNAREs [trans-Golgi network membrane] + RAB6:GTP:RIC1:RGP1 [trans-Golgi network membrane]
Outputs: RAB6:GTP:RIC1:RGP1:GARP complex:COG complex:AcM-ARFRP1:GTP:SYS1:MyrG-ARL1:GTP:Golgin dimers:STX6:STX16:VTI1A:VAMP4:early endosome-to-TGN cargo [trans-Golgi network membrane]
Activators (+): RAB43:GTP [trans-Golgi network membrane]
Active RAB6 contributes to the recruitment of the Golgi-associated retrograde protein (GARP) tethering complex to the TGN, where it aids in the capture of retrograde vesicles from the early endosome (Liewen et al, 2005; reviewed in Bonifacino and Hierro, 2011). Typical cargo of these vesicles includes resident TGN proteins such as TGOLN2 (also known as TGN46) and internalized Shiga toxin subunit B (STx-B) and cholera toxin (Perez-Victoria et al, 2008; Ganley et al 2008; Pusapati et al, 2012; reviewed in Pfeffer, 2011; Liu and Storrie, 2012). Two studies have identifed RAB43 and its associated GAP USP6NL as being required for the retrograde traffic of Shiga toxin, however the details of this remain to be worked out (Haas et al, 2007; Fuchs et al, 2007).
The human GARP complex consists of VPS54, VPS53, VPS52 and VPS51 and has been shown to interact with GTP-bound RAB6, with the TGN SNAREs STX10 and STX16 and with a vesicle fraction containing the v-SNARE VAMP4 (Connibear et al, 2000; Liewen et al, 2005; Perez-Victoria et al, 2009; Perez-Victoria et al, 2010; Siniossoglou and Pelham, 2002; reviewed in Bonafacino and Hierro, 2011).
Like the GARP complex, the conserved oligomeric Golgi (COG) complex has also been implicated in retrograde traffic of TGOLN2 and STx-B in a STX6:STX16:VTI1A and VAMP4-dependent manner, and COG has been shown to interact directly with RAB6 (Mallard et al, 2002; Fukuda et al, 2008; Laufman et al, 2011; reviewed in Pfeffer, 2011). Despite the representation in this reaction, however, there is not yet evidence that the GARP and the COG complexes act together to facilitate the capture of a single early endosome-derived vesicle.
In addition to the multisubunit tethering complexes COG and GARP, the long coiled-coil TGN-associated Golgins also contribute to tethering of vesicles derived from the early endosome (Luke et al, 2005; Derby et al, 2007; Reddy et al, 2006; Lu et al, 2004; Yoshino et al, 2005; Hayes et al, 2009; reviewed in Munro, 2011).
Where:
  AcG-ARFRP1:GTP:SYS1:MyrG-ARL1:GTP:TGN Golgin dimers = complex of AcM-ARFRP1:GTP:SYS1:MyrG-ARL1:GTP, TGN Golgin dimers
  AcM-ARFRP1:GTP:SYS1:MyrG-ARL1:GTP = complex of AcM-ARFRP1:GTP:SYS1, MyrG-ARL1:GTP
  AcM-ARFRP1:GTP:SYS1 = complex of AcM-ARFRP1:GTP, SYS1
  AcM-ARFRP1:GTP = complex of GTP, AcM-ARFRP1
  AcM-ARFRP1: with N-acetyl-L-methionine at 1
  MyrG-ARL1:GTP = complex of MyrG-ARL1, GTP
  MyrG-ARL1: with N-myristoylglycine at 2
  TGN Golgin dimers = any of GOLGA4 dimer, GOLGA1 dimer, GCC2 dimer, GCC1 dimer, TMF1 dimer
  GOLGA4 dimer = complex of 2 GOLGA4
  GOLGA1 dimer = complex of 2 GOLGA1
  GCC1 dimer = complex of 2 GCC1
  TMF1 dimer = complex of 2 TMF1
  VAMP4:early endosome-to-TGN cargo = complex of early endosome-to-TGN cargo, VAMP4
  early endosome-to-TGN cargo = any of TGOLN2
  COG complex = complex of COG6, COG4, COG8, COG7, COG2, COG3, COG5, COG1
  TGN t-SNAREs = complex of STX16, STX6, VTI1A
  RAB6:GTP:RIC1:RGP1:GARP complex:COG complex:AcM-ARFRP1:GTP:SYS1:MyrG-ARL1:GTP:Golgin dimers:STX6:STX16:VTI1A:VAMP4:early endosome-to-TGN cargo = complex of AcG-ARFRP1:GTP:SYS1:MyrG-ARL1:GTP:TGN Golgin dimers, VFT complex, VAMP4:early endosome-to-TGN cargo, STX16, COG complex, STX6, VTI1A, RAB6:GTP:RIC1:RGP1
  RAB43:GTP = complex of GTP, RAB43
Evidence (PubMed): 21183348, 15870108, 15654769, 17562788, 21807881, 11839770, 18195106, 12377769, 15269279, 17684057, 16885419, 19620288, 18367545, 18256213, 23091056, 10637310, 18946081, 22581368, 15878329, 17488291, 21436057, 21421921, 20685960
Followed by: step 10

Step 10. Fusion of early-endosome derived vesicles at the TGN
Inputs: RAB6:GTP:RIC1:RGP1:GARP complex:COG complex:AcM-ARFRP1:GTP:SYS1:MyrG-ARL1:GTP:Golgin dimers:STX6:STX16:VTI1A:VAMP4:early endosome-to-TGN cargo [trans-Golgi network membrane]
Outputs: AcG-ARFRP1:GTP:SYS1:MyrG-ARL1:GTP:TGN Golgin dimers [trans-Golgi network membrane] + early endosome-to-TGN cargo [trans-Golgi network membrane] + VFT complex [trans-Golgi network membrane] + RAB6:GDP [cytosol] + COG complex [trans-Golgi network membrane] + RIC1:RGP1 [trans-Golgi network membrane] + STX6:STX16:VTI1A:VAMP4 [trans-Golgi network membrane]
After capture at the trans-Golgi network by SNAREs and tethering factors, early endosome-derived vesicles undergo membrane fusion, delivering cargo and the cis-SNARE complex to the TGN membrane. The details of this fusion event are not fully established (reviewed in Pfeffer, 2011).
Where:
  STX6:STX16:VTI1A:VAMP4 = complex of STX16, STX6, VTI1A, VAMP4
Evidence (PubMed): 21421921
Followed by: step 11

Step 11. cis-SNARE binds SNAPs and NSF hexamer at the TGN
Inputs: NSF hexamer [cytosol] + 3 SNAPs [cytosol] + STX6:STX16:VTI1A:VAMP4 [trans-Golgi network membrane]
Outputs: STX6:STX16:VTI1A:VAMP4:NSF hexamer:3xSNAPs [trans-Golgi network membrane]
After membrane fusion, the 4-membered cis-SNARE complex is dissociated in an ATP-dependent manner by SNAP and NSF (Mayer et al, 1996; Sollner et al, 1993; reviewed in Jahn and Scheller, 2006; Sudhof and Rothman, 2009).
Where:
  STX6:STX16:VTI1A:VAMP4:NSF hexamer:3xSNAPs = complex of NSF hexamer, 3 SNAPs, STX6:STX16:VTI1A:VAMP4
Evidence (PubMed): 16912714, 8620540, 8221884, 19164740
Followed by: step 12

Step 12. NSF-dependent ATP hydrolysis disassembles the cis-SNARE at the TGN
Inputs: STX6:STX16:VTI1A:VAMP4:NSF hexamer:3xSNAPs [trans-Golgi network membrane] + ATP [cytosol]
Outputs: NSF hexamer [cytosol] + ADP [cytosol] + 3 SNAPs [cytosol] + STX16 [trans-Golgi network membrane] + STX6 [trans-Golgi network membrane] + VTI1A [trans-Golgi network membrane] + VAMP4 [trans-Golgi network membrane]
Catalysed by: STX6:STX16:VTI1A:VAMP4:NSF hexamer:3xSNAPs [trans-Golgi network membrane], ATP hydrolysis activity (EC 3.6.1.3)
NSF-dependent hydrolysis of ATP is required to disassociate the cis-SNARE complex, releasing the SNAREs for further rounds of membrane fusion (Mayer et al, 1996; Muller et al, 1999; Muller et al, 2002; Otto et al, 1997; Whiteheart et al, 2004; Yu et al, 1999; Zhao et al, 2012; Shah et al, 2015; reviewed in Sudhof and Rothman, 2009).
Evidence (PubMed): 8620540, 21689688, 9177194, 10559959, 15037235, 10445031, 19164740, 12070132

Step 13. NatC acetylates ARFFRP1
Inputs: Ac-CoA + ARFRP1:GTP
Outputs: CoA-SH + AcM-ARFRP1:GTP
Location: cytosol
Catalysed by: NatC, protein-N-terminal amino-acid acetyltransferase activity (EC 2.3.1.255)
ARFRP1 is an ARF family member GTPase that recruits ARL1 to the trans-Golgi network to play roles in retrograde trafficking of proteins from the endolysosomal system. ARFRP1 is an atypical ARF family member in that it is not myristolated, but is instead acetylated at the amino-terminal methionine by the NatC complex. Acetylation is required for the interaction of ARFRP1 with SYS1, which contributes to its targeting to its TGN (Behnia et al, 2004; Setty et al, 2004).
Where:
  Ac-CoA = acetyl-CoA(4-)
  ARFRP1:GTP = complex of GTP, ARFRP1
  CoA-SH = coenzyme A(4-)
  NatC = complex of NAA38, NAA35, NAA30
Evidence (PubMed): 15077113, 15077114
Followed by: step 14

Step 14. SYS1 binds AcM-ARFRP1
Inputs: AcM-ARFRP1:GTP [cytosol] + SYS1 [trans-Golgi network membrane]
Outputs: AcM-ARFRP1:GTP:SYS1 [trans-Golgi network membrane]
Acetylation of the N-terminal methionine of ARFRP1 contributes to its interaction with the Golgi-localized membrane protein SYS1. ARFRP1 is part of an ARF cascade at the late or trans-Golgi, where it plays a role in retrograde traffic by recruiting ARL1, which in turn interacts with a number of Golgin tethering factors required for vesicle docking at the TGN (Behnia et al, 2004; Setty et al, 2004; Shin et al, 2005; reviewed in Bonifacino and Rojas, 2006; Munro, 2011).
Evidence (PubMed): 15077113, 16129887, 21436057, 16936697, 15077114
Followed by: step 15

Step 15. ARFRP1 recruits ARL1 to the TGN
Inputs: AcM-ARFRP1:GTP:SYS1 [trans-Golgi network membrane] + MyrG-ARL1:GTP [cytosol]
Outputs: AcM-ARFRP1:GTP:SYS1:MyrG-ARL1:GTP [trans-Golgi network membrane]
ARFRP1 regulates Golgi localization of ARL1, another ARF-like GTPase that itself recruits a number of Golgin-tethering factors to the TGN. Knockout strains of ARL3, the yeast homologue of ARFRP1, abrogates Golgi localization of both yeast Arl1p and the four yeast Golgin homologues, suggesting a cascade of ARL proteins is contributes to retrograde trafficking at the TGN (Setty et al, 2003; Setty et al, 2004; Behnia et al, 2004; Panic et al, 2003; reviewed in Munro, 2005; Bonafacino and Rojas, 2006). GEF and GAP proteins that regulate ARFRP1 and ARL1 activity have not yet been identified (reviewed in Munro, 2005).
Evidence (PubMed): 15077113, 14580338, 16936697, 15077114, 12620188, 16042553
Followed by: step 16

Step 16. ARL1 recruits TGN Golgin homodimers
Inputs: AcM-ARFRP1:GTP:SYS1:MyrG-ARL1:GTP [trans-Golgi network membrane] + TGN Golgin dimers [cytosol]
Outputs: AcG-ARFRP1:GTP:SYS1:MyrG-ARL1:GTP:TGN Golgin dimers [trans-Golgi network membrane]
GTP-bound ARL1, in conjunction with RAB6 and/or RAB9, is responsible for the recruitment of the 4 trans-Golgi network associated Golgin tethering factors, GOLGA4 (also known as Golgin245), GOLGA1 (also known as Golgin97), GCC1 (also known as GCC88) and GCC2 (also known as GCC185) (Barr et al, 1999; van Valkenburgh et al, 2001; Panic et al, 2003a; Panic et al, 2003b; Wu et al, 2004; Setty et al, 2003; reviewed in Munro et al, 2011). These coiled-coil tethering factors act as homodimers and participate in the recruitment of early endolysosomal-derived vesicles to the TGN by virtue of interacting with SNAREs and RAB proteins (Luke et al 2005; Lieu et al, 2007; Burguette et al, 2008; Ganley et al, 2008; Hayes et al, 2009; reviewed in Munro et al, 2011; Pfeffer, 2011). Evidence suggests that the Golgin tethering proteins show specificity for different retrograde cargos. For instance, retrograde transport of Shiga toxin requires both GOLGA1 and GOLGA4, while GOLGA1 is dispensible for transport of mannose-6-phosphate receptors (Lu et al, 2004; Yoshino et al, 2005; Reddy et al, 2006). Similarly, GCC1, but not GCC2, is required for TGN46 retrograde transport (Lieu et al, 2007; Derby et al, 2007). A fifth TGN-localized Golgin, TMF1, may also function similarly in retrograde transport from the early endosomes as it has been shown to interact with RAB6 and to be required for retrograde transport of Shiga toxin (Fridmann-Sirkis et al, 2004; Yamane et al, 2007).
Evidence (PubMed): 15870108, 17698061, 12620189, 15654769, 14580338, 18195106, 8636227, 15269279, 16885419, 18243103, 14718928, 18946081, 17488291, 21436057, 11303027, 21421921, 15128430, 12620188, 10209123

Step 17. RAB43:GTP binds USP8NL
Inputs: USP6NL [cytosol] + RAB43:GTP [trans-Golgi network membrane]
Outputs: RAB43:GTP:USP6NL [trans-Golgi network membrane]
RAB43 contributes to the maintenance of Golgi structure and is required for the RAB6-dependent retrograde trafficking of Shiga toxin (Fuchs et al, 2007; Haas et al, 2007). RAB43 appears to be localized to the cis side of the Golgi, so the details of how and when it affects Shiga transport remain to be clarified (Dejgaard et al, 2007). Screens of human cells identified USP6NL as a RAB43-specific GTPase activating (GAP) protein that is also implicated in Shiga trafficking (Fuchs et al, 2007; Haas et al, 2007; reviewed in Pfeffer, 2011).
Where:
  RAB43:GTP:USP6NL = complex of RAB43:GTP, USP6NL
Evidence (PubMed): 17562788, 21421921, 18664496, 17684057
Followed by: step 18

Step 18. RAB43 hydrolyses GTP
Inputs: RAB43:GTP:USP6NL
Outputs: RAB43:GDP:USP6NL
Location: trans-Golgi network membrane
Catalysed by: RAB43:GTP:USP6NL, GTPase activity (EC 3.6.5.-)
RAB GAP USP6NL stimulates the GTPase activity of RAB43, promoting hydrolysis of GTP. Both RAB43 and USP6NL have been identifed as contributing to the retrograde transport of Shiga toxin to the Golgi, however the details of their roles remain to be elucidated (Fuchs et al, 2007; Haas et al, 2007; reviewed in Pfeffer, 2011).
Where:
  RAB43:GDP:USP6NL = complex of RAB43:GDP, USP6NL
  RAB43:GDP = complex of GDP, RAB43
Evidence (PubMed): 17562788, 21421921, 17684057

Step 19. ARL1:GTP binds SCOC
Inputs: SCOC + MyrG-ARL1:GTP
Outputs: SCOC:MyrG-ARL1:GTP
Location: cytosol
Two hybrid screening with human ARL1 as bait identified SCOC as a novel ARL1:GTP-interacting partner (Van Valkenburgh et al, 2001). SCOC (short coiled coil) shares 26% identity and 51% homology with GOLGA2, binds ARL1:GTPagamma S as assessed by affinity chromatography and shows extensive colocalization wtih beta-COP and ARL1 at the Golgi, however the role of this complex is not known (Van Valkenbrugh et al, 2001). SCOC is also known to play roles in autophagy, as part of a complex with FEZ1 (McKnight et al, 2012; reviewed in Joachim et al, 2012).
Where:
  SCOC:MyrG-ARL1:GTP = complex of SCOC, MyrG-ARL1:GTP
Evidence (PubMed): 22354037, 22717455, 11303027

Step 20. ARL1:GTP binds ARFIP2
Inputs: MyrG-ARL1:GTP + ARFIP2
Outputs: ARFIP2:MyrG-ARL1:GTP
Location: cytosol
Two hybrid screening with human ARL1 as bait identified ARFIP2 as a novel ARL1:GTP-interacting partner (Van Valkenburgh et al, 2001). Interaction between ARFIP2 and ARL1 increases the amount of ARL1:GTP four-fold , although the significance of this is not clear (Van Vlakenburgh et al, 2001). ARFIP2 is also known to interact with RAC1 and to influence membrane ruffling (van Aelst et al, 1996; Tarricone et al, 2001)
Where:
  ARFIP2:MyrG-ARL1:GTP = complex of MyrG-ARL1:GTP, ARFIP2
Evidence (PubMed): 11346801, 8670882, 11303027

Genes (49): ARFIP2, ARFRP1, ARL1, COG1, COG2, COG3, COG4, COG5, COG6, COG7, COG8, GCC1, GCC2, GOLGA1, GOLGA4, IGF2R, M6PR, NAA30, NAA35, NAA38, NAPA, NAPB, NAPG, NSF, PLIN3, RAB43, RAB6A, RAB6B, RAB9A, RAB9B, RABEPK, RGP1, RHOBTB3, RIC1, SCOC, STX10, STX16, STX6, SYS1, TGOLN2, TMF1, USP6NL, VAMP3, VAMP4, VPS51, VPS52, VPS53, VPS54, VTI1A